# hypothetical protein (PA0909)

Organism: Pseudomonas aeruginosa PAO1
Location: Cytoplasmic Membrane
General function: cellular response to DNA damage stimulus, autolysis

## Gene Ontology
Process: cellular response to DNA damage stimulus; autolysis